engasertib
Type: synthetic organic

Targets:
- AKT serine/threonine kinase 1 [AKT1] (allosteric modulator, inhibition, selective; pIC50 6.9; human; PMID 36127435)
- AKT serine/threonine kinase 2 [AKT2] (allosteric modulator, inhibition, selective; pIC50 7.1; human; PMID 36127435)
- AKT serine/threonine kinase 3 [AKT3] (allosteric modulator, inhibition; pIC50 5.6; human; PMID 36127435)